SynGO synapse annotation of Lama2
GO-CAM causal activity model. Organism: Mus musculus.
Rationale: Fig.3: - "Three laminin α chains (α2, α4, and α5) were present at synaptic sites, but each had a distinct distribution. The α2 chain was codistributed with γ1, being present in the extrasynaptic, primary cleft, junctional fold, and Schwann cell BLs (...). The α4 chain was present in Schwann cell and primary cleft BLs, but was absent from extrasynaptic BL and from the BL of junctional folds (...). In contrast, α5 was present in both primary cleft and junctional fold BLs, but was absent from extrasynaptic and Schwann cell BLs (...)." - "Together, these observations reveal that ... α2, α4, α5, β2, and γ1 in the primary cleft (laminins 4, 9, and 11); ..." 11/12/2017 Pim - The techniques used are insufficient to resolve the SC. However, laminins are well established components of the extracellular matrix. Colocalization with nAChRs in the NMJ can be safely inferred to represent SC localization. This is supported by author intent (see text above).. Experimental description: "Mice deficient in laminin β2 and littermate controls were generated and genotyped as described by Noakes et al. (1995a)."
Gene products: Lama2

Annotated activities:
1. activity of Lama2 [confocal microscopy, immunodetection assay: PMID 9396756]
   occurs in: synaptic cleft (part of neuromuscular junction) [PMID 9396756]